Curated chemical-gene interactions, Comparative Toxicogenomics Database (part 8 of 10)
Organism: Homo sapiens

- [the compound co-treated with Deoxycholic Acid co-treated with Chenodeoxycholic Acid co-treated with Glycodeoxycholic Acid co-treated with Glycocholic Acid] results in decreased expression of PCK1 mRNA (PMID 34589561)
- [Triclosan co-treated with the compound co-treated with Deoxycholic Acid co-treated with Chenodeoxycholic Acid co-treated with Glycodeoxycholic Acid co-treated with Glycocholic Acid] results in decreased expression of PCK1 mRNA (PMID 34589561)
- [the compound co-treated with Deoxycholic Acid co-treated with Chenodeoxycholic Acid co-treated with Glycodeoxycholic Acid co-treated with Glycocholic Acid] results in increased expression of PDE7B mRNA (PMID 34589561)
- [6-hydroxy-5-((p- sulfophenyl)azo)-2-naphthalenesulfonic acid disodium salt co-treated with the compound co-treated with Deoxycholic Acid co-treated with Chenodeoxycholic Acid co-treated with Glycodeoxycholic Acid co-treated with Glycocholic Acid] results in increased expression of PEG10 mRNA (PMID 34589561)
- [the compound co-treated with Deoxycholic Acid co-treated with Chenodeoxycholic Acid co-treated with Glycodeoxycholic Acid co-treated with Glycocholic Acid] results in increased expression of PEG10 mRNA (PMID 34589561)
- [the compound co-treated with Deoxycholic Acid co-treated with Chenodeoxycholic Acid co-treated with Glycodeoxycholic Acid co-treated with Glycocholic Acid] results in decreased expression of PGLYRP2 mRNA (PMID 34589561)
- [Triclosan co-treated with the compound co-treated with Deoxycholic Acid co-treated with Chenodeoxycholic Acid co-treated with Glycodeoxycholic Acid co-treated with Glycocholic Acid] results in decreased expression of PGLYRP2 mRNA (PMID 34589561)
- [Tartrazine co-treated with the compound co-treated with Deoxycholic Acid co-treated with Chenodeoxycholic Acid co-treated with Glycodeoxycholic Acid co-treated with Glycocholic Acid] results in increased expression of PI3 mRNA (PMID 34589561)
- [the compound co-treated with Deoxycholic Acid co-treated with Chenodeoxycholic Acid co-treated with Glycodeoxycholic Acid co-treated with Glycocholic Acid co-treated with 6-hydroxy-5-((p- sulfophenyl)azo)-2-naphthalenesulfonic acid disodium salt] results in increased expression of PIK3C2A mRNA (PMID 33819548)
- [the compound co-treated with Deoxycholic Acid co-treated with Chenodeoxycholic Acid co-treated with Glycodeoxycholic Acid co-treated with Glycocholic Acid co-treated with Acetaminophen] results in increased expression of PIK3C2A mRNA (PMID 33819548)
- [the compound co-treated with Deoxycholic Acid co-treated with Chenodeoxycholic Acid co-treated with Glycodeoxycholic Acid co-treated with Glycocholic Acid co-treated with Tartrazine] results in increased expression of PIK3C2A mRNA (PMID 33819548)
- [the compound co-treated with Deoxycholic Acid co-treated with Chenodeoxycholic Acid co-treated with Glycodeoxycholic Acid co-treated with Glycocholic Acid co-treated with Triclosan] results in decreased expression of PIK3C2A mRNA (PMID 33819548)
- [the compound co-treated with Deoxycholic Acid co-treated with Chenodeoxycholic Acid co-treated with Glycodeoxycholic Acid co-treated with Glycocholic Acid] results in increased expression of PIK3C2A mRNA (PMID 33819548)
- [Cyclosporine co-treated with the compound co-treated with Deoxycholic Acid co-treated with Chenodeoxycholic Acid co-treated with Glycodeoxycholic Acid co-treated with Glycocholic Acid] results in decreased expression of PIK3C2B mRNA (PMID 32152650)
- [nefazodone co-treated with the compound co-treated with Deoxycholic Acid co-treated with Chenodeoxycholic Acid co-treated with Glycodeoxycholic Acid co-treated with Glycocholic Acid] results in decreased expression of PIK3C2B mRNA (PMID 32152650)
- [Atazanavir Sulfate co-treated with the compound co-treated with Deoxycholic Acid co-treated with Chenodeoxycholic Acid co-treated with Glycodeoxycholic Acid co-treated with Glycocholic Acid] results in decreased expression of PIK3C2G mRNA (PMID 32152650)
- [Cyclosporine co-treated with the compound co-treated with Deoxycholic Acid co-treated with Chenodeoxycholic Acid co-treated with Glycodeoxycholic Acid co-treated with Glycocholic Acid] results in decreased expression of PIK3C2G mRNA (PMID 32152650)
- [the compound co-treated with Deoxycholic Acid co-treated with Chenodeoxycholic Acid co-treated with Glycodeoxycholic Acid co-treated with Glycocholic Acid co-treated with Acetaminophen] results in decreased expression of PIK3C2G mRNA (PMID 33819548)
- [the compound co-treated with Deoxycholic Acid co-treated with Chenodeoxycholic Acid co-treated with Glycodeoxycholic Acid co-treated with Glycocholic Acid co-treated with Tartrazine] results in decreased expression of PIK3C2G mRNA (PMID 33819548)
- [the compound co-treated with Deoxycholic Acid co-treated with Chenodeoxycholic Acid co-treated with Glycodeoxycholic Acid co-treated with Glycocholic Acid co-treated with Triclosan] results in decreased expression of PIK3C2G mRNA (PMID 33819548)
- [the compound co-treated with Deoxycholic Acid co-treated with Chenodeoxycholic Acid co-treated with Glycodeoxycholic Acid co-treated with Glycocholic Acid] results in decreased expression of PIK3C2G mRNA (PMID 33819548)
- [nefazodone co-treated with the compound co-treated with Deoxycholic Acid co-treated with Chenodeoxycholic Acid co-treated with Glycodeoxycholic Acid co-treated with Glycocholic Acid] results in decreased expression of PIK3C2G mRNA (PMID 32152650)
- [Cyclosporine co-treated with the compound co-treated with Deoxycholic Acid co-treated with Chenodeoxycholic Acid co-treated with Glycodeoxycholic Acid co-treated with Glycocholic Acid] results in decreased expression of PIK3C3 mRNA (PMID 32152650)
- [nefazodone co-treated with the compound co-treated with Deoxycholic Acid co-treated with Chenodeoxycholic Acid co-treated with Glycodeoxycholic Acid co-treated with Glycocholic Acid] results in decreased expression of PIK3C3 mRNA (PMID 32152650)
- [Atazanavir Sulfate co-treated with the compound co-treated with Deoxycholic Acid co-treated with Chenodeoxycholic Acid co-treated with Glycodeoxycholic Acid co-treated with Glycocholic Acid] results in decreased expression of PIK3R1 mRNA (PMID 32152650)
- [Cyclosporine co-treated with the compound co-treated with Deoxycholic Acid co-treated with Chenodeoxycholic Acid co-treated with Glycodeoxycholic Acid co-treated with Glycocholic Acid] results in decreased expression of PIK3R1 mRNA (PMID 32152650)
- [nefazodone co-treated with the compound co-treated with Deoxycholic Acid co-treated with Chenodeoxycholic Acid co-treated with Glycodeoxycholic Acid co-treated with Glycocholic Acid] results in decreased expression of PIK3R1 mRNA (PMID 32152650)
- [the compound co-treated with Deoxycholic Acid co-treated with Chenodeoxycholic Acid co-treated with Glycodeoxycholic Acid co-treated with Glycocholic Acid co-treated with Acetaminophen] results in increased expression of PIK3R3 mRNA (PMID 33819548)
- [the compound co-treated with Deoxycholic Acid co-treated with Chenodeoxycholic Acid co-treated with Glycodeoxycholic Acid co-treated with Glycocholic Acid co-treated with Tartrazine] results in increased expression of PIK3R3 mRNA (PMID 33819548)
- [the compound co-treated with Deoxycholic Acid co-treated with Chenodeoxycholic Acid co-treated with Glycodeoxycholic Acid co-treated with Glycocholic Acid co-treated with Triclosan] results in increased expression of PIK3R3 mRNA (PMID 33819548)
- [Triclosan co-treated with the compound co-treated with Deoxycholic Acid co-treated with Chenodeoxycholic Acid co-treated with Glycodeoxycholic Acid co-treated with Glycocholic Acid] results in decreased expression of PIPOX mRNA (PMID 34589561)
- [the compound co-treated with Deoxycholic Acid co-treated with Chenodeoxycholic Acid co-treated with Glycodeoxycholic Acid co-treated with Glycocholic Acid] results in decreased expression of PKLR mRNA (PMID 34589561)
- [Triclosan co-treated with the compound co-treated with Deoxycholic Acid co-treated with Chenodeoxycholic Acid co-treated with Glycodeoxycholic Acid co-treated with Glycocholic Acid] results in decreased expression of PKLR mRNA (PMID 34589561)
- [6-hydroxy-5-((p- sulfophenyl)azo)-2-naphthalenesulfonic acid disodium salt co-treated with the compound co-treated with Deoxycholic Acid co-treated with Chenodeoxycholic Acid co-treated with Glycodeoxycholic Acid co-treated with Glycocholic Acid] results in decreased expression of PLAC8 mRNA (PMID 34589561)
- [6-hydroxy-5-((p- sulfophenyl)azo)-2-naphthalenesulfonic acid disodium salt co-treated with the compound co-treated with Deoxycholic Acid co-treated with Chenodeoxycholic Acid co-treated with Glycodeoxycholic Acid co-treated with Glycocholic Acid] results in increased expression of PNLIPRP3 mRNA (PMID 34589561)
- [Tartrazine co-treated with the compound co-treated with Deoxycholic Acid co-treated with Chenodeoxycholic Acid co-treated with Glycodeoxycholic Acid co-treated with Glycocholic Acid] results in increased expression of PNLIPRP3 mRNA (PMID 34589561)
- [the compound co-treated with Deoxycholic Acid co-treated with Chenodeoxycholic Acid co-treated with Glycodeoxycholic Acid co-treated with Glycocholic Acid co-treated with 6-hydroxy-5-((p- sulfophenyl)azo)-2-naphthalenesulfonic acid disodium salt] results in increased expression of PPARA mRNA (PMID 33819548)
- [the compound co-treated with Deoxycholic Acid co-treated with Chenodeoxycholic Acid co-treated with Glycodeoxycholic Acid co-treated with Glycocholic Acid co-treated with Atazanavir Sulfate] results in decreased expression of PPARA mRNA (PMID 33819548)
- [the compound co-treated with Deoxycholic Acid co-treated with Chenodeoxycholic Acid co-treated with Glycodeoxycholic Acid co-treated with Glycocholic Acid co-treated with Cyclosporine] results in decreased expression of PPARA mRNA (PMID 33819548)
- [the compound co-treated with Deoxycholic Acid co-treated with Chenodeoxycholic Acid co-treated with Glycodeoxycholic Acid co-treated with Glycocholic Acid co-treated with nefazodone] results in decreased expression of PPARA mRNA (PMID 33819548)
- [Acetaminophen co-treated with the compound co-treated with Deoxycholic Acid co-treated with Chenodeoxycholic Acid co-treated with Glycodeoxycholic Acid co-treated with Glycocholic Acid] results in increased expression of PPM1L mRNA (PMID 34589561)
- [the compound co-treated with Deoxycholic Acid co-treated with Chenodeoxycholic Acid co-treated with Glycodeoxycholic Acid co-treated with Glycocholic Acid] results in decreased expression of PPP1R1A mRNA (PMID 34589561)
- [Triclosan co-treated with the compound co-treated with Deoxycholic Acid co-treated with Chenodeoxycholic Acid co-treated with Glycodeoxycholic Acid co-treated with Glycocholic Acid] results in decreased expression of PPP1R1A mRNA (PMID 34589561)
- [the compound co-treated with Deoxycholic Acid co-treated with Chenodeoxycholic Acid co-treated with Glycodeoxycholic Acid co-treated with Glycocholic Acid co-treated with Acetaminophen] results in increased expression of PPP1R3C mRNA (PMID 33819548)
- [the compound co-treated with Deoxycholic Acid co-treated with Chenodeoxycholic Acid co-treated with Glycodeoxycholic Acid co-treated with Glycocholic Acid co-treated with Atazanavir Sulfate] results in decreased expression of PPP1R3C mRNA (PMID 33819548)
- [the compound co-treated with Deoxycholic Acid co-treated with Chenodeoxycholic Acid co-treated with Glycodeoxycholic Acid co-treated with Glycocholic Acid co-treated with Cyclosporine] results in decreased expression of PPP1R3C mRNA (PMID 33819548)
- [the compound co-treated with Deoxycholic Acid co-treated with Chenodeoxycholic Acid co-treated with Glycodeoxycholic Acid co-treated with Glycocholic Acid co-treated with nefazodone] results in decreased expression of PPP1R3C mRNA (PMID 33819548)
- [the compound co-treated with Deoxycholic Acid co-treated with Chenodeoxycholic Acid co-treated with Glycodeoxycholic Acid co-treated with Glycocholic Acid co-treated with Tartrazine] results in decreased expression of PPP1R3C mRNA (PMID 33819548)
- [6-hydroxy-5-((p- sulfophenyl)azo)-2-naphthalenesulfonic acid disodium salt co-treated with the compound co-treated with Deoxycholic Acid co-treated with Chenodeoxycholic Acid co-treated with Glycodeoxycholic Acid co-treated with Glycocholic Acid] results in decreased expression of PRKAR2B mRNA (PMID 34589561)
- [the compound co-treated with Deoxycholic Acid co-treated with Chenodeoxycholic Acid co-treated with Glycodeoxycholic Acid co-treated with Glycocholic Acid co-treated with 6-hydroxy-5-((p- sulfophenyl)azo)-2-naphthalenesulfonic acid disodium salt] results in increased expression of PRKD3 mRNA (PMID 33819548)
- [the compound co-treated with Deoxycholic Acid co-treated with Chenodeoxycholic Acid co-treated with Glycodeoxycholic Acid co-treated with Glycocholic Acid co-treated with Acetaminophen] results in increased expression of PRKD3 mRNA (PMID 33819548)
- [the compound co-treated with Deoxycholic Acid co-treated with Chenodeoxycholic Acid co-treated with Glycodeoxycholic Acid co-treated with Glycocholic Acid co-treated with Tartrazine] results in increased expression of PRKD3 mRNA (PMID 33819548)
- [the compound co-treated with Deoxycholic Acid co-treated with Chenodeoxycholic Acid co-treated with Glycodeoxycholic Acid co-treated with Glycocholic Acid co-treated with Triclosan] results in increased expression of PRKD3 mRNA (PMID 33819548)
- [the compound co-treated with Deoxycholic Acid co-treated with Chenodeoxycholic Acid co-treated with Glycodeoxycholic Acid co-treated with Glycocholic Acid] results in increased expression of PTGFR mRNA (PMID 34589561)
- [Tartrazine co-treated with the compound co-treated with Deoxycholic Acid co-treated with Chenodeoxycholic Acid co-treated with Glycodeoxycholic Acid co-treated with Glycocholic Acid] results in increased expression of PTGS2 mRNA (PMID 34589561)
- [Acetaminophen co-treated with the compound co-treated with Deoxycholic Acid co-treated with Chenodeoxycholic Acid co-treated with Glycodeoxycholic Acid co-treated with Glycocholic Acid] results in increased expression of PTX3 mRNA (PMID 34589561)
- [Tartrazine co-treated with the compound co-treated with Deoxycholic Acid co-treated with Chenodeoxycholic Acid co-treated with Glycodeoxycholic Acid co-treated with Glycocholic Acid] results in increased expression of PTX3 mRNA (PMID 34589561)
- [6-hydroxy-5-((p- sulfophenyl)azo)-2-naphthalenesulfonic acid disodium salt co-treated with the compound co-treated with Deoxycholic Acid co-treated with Chenodeoxycholic Acid co-treated with Glycodeoxycholic Acid co-treated with Glycocholic Acid] results in increased expression of QPCT mRNA (PMID 34589561)
- [Acetaminophen co-treated with the compound co-treated with Deoxycholic Acid co-treated with Chenodeoxycholic Acid co-treated with Glycodeoxycholic Acid co-treated with Glycocholic Acid] results in increased expression of QPCT mRNA (PMID 34589561)
- [Atazanavir Sulfate co-treated with the compound co-treated with Deoxycholic Acid co-treated with Chenodeoxycholic Acid co-treated with Glycodeoxycholic Acid co-treated with Glycocholic Acid] results in increased expression of RALA mRNA (PMID 32152650)
- [Cyclosporine co-treated with the compound co-treated with Deoxycholic Acid co-treated with Chenodeoxycholic Acid co-treated with Glycodeoxycholic Acid co-treated with Glycocholic Acid] results in increased expression of RALA mRNA (PMID 32152650)
- [nefazodone co-treated with the compound co-treated with Deoxycholic Acid co-treated with Chenodeoxycholic Acid co-treated with Glycodeoxycholic Acid co-treated with Glycocholic Acid] results in increased expression of RALA mRNA (PMID 32152650)
- [Cyclosporine co-treated with the compound co-treated with Deoxycholic Acid co-treated with Chenodeoxycholic Acid co-treated with Glycodeoxycholic Acid co-treated with Glycocholic Acid] results in decreased expression of RAP1A mRNA (PMID 32152650)
- [nefazodone co-treated with the compound co-treated with Deoxycholic Acid co-treated with Chenodeoxycholic Acid co-treated with Glycodeoxycholic Acid co-treated with Glycocholic Acid] results in decreased expression of RAP1A mRNA (PMID 32152650)
- [the compound co-treated with Deoxycholic Acid co-treated with Chenodeoxycholic Acid co-treated with Glycodeoxycholic Acid co-treated with Glycocholic Acid co-treated with 6-hydroxy-5-((p- sulfophenyl)azo)-2-naphthalenesulfonic acid disodium salt] results in increased expression of RARA mRNA (PMID 33819548)
- [the compound co-treated with Deoxycholic Acid co-treated with Chenodeoxycholic Acid co-treated with Glycodeoxycholic Acid co-treated with Glycocholic Acid co-treated with Tartrazine] results in increased expression of RARA mRNA (PMID 33819548)
- [the compound co-treated with Deoxycholic Acid co-treated with Chenodeoxycholic Acid co-treated with Glycodeoxycholic Acid co-treated with Glycocholic Acid] results in increased expression of RARA mRNA (PMID 33819548)
- [the compound co-treated with Deoxycholic Acid co-treated with Chenodeoxycholic Acid co-treated with Glycodeoxycholic Acid co-treated with Glycocholic Acid co-treated with 6-hydroxy-5-((p- sulfophenyl)azo)-2-naphthalenesulfonic acid disodium salt] results in increased expression of RASD1 mRNA (PMID 33819548)
- [the compound co-treated with Deoxycholic Acid co-treated with Chenodeoxycholic Acid co-treated with Glycodeoxycholic Acid co-treated with Glycocholic Acid co-treated with Acetaminophen] results in increased expression of RASD1 mRNA (PMID 33819548)
- [the compound co-treated with Deoxycholic Acid co-treated with Chenodeoxycholic Acid co-treated with Glycodeoxycholic Acid co-treated with Glycocholic Acid co-treated with Tartrazine] results in increased expression of RASD1 mRNA (PMID 33819548)
- [6-hydroxy-5-((p- sulfophenyl)azo)-2-naphthalenesulfonic acid disodium salt co-treated with the compound co-treated with Deoxycholic Acid co-treated with Chenodeoxycholic Acid co-treated with Glycodeoxycholic Acid co-treated with Glycocholic Acid] results in increased expression of RASGRP1 mRNA (PMID 34589561)
- [the compound co-treated with Deoxycholic Acid co-treated with Chenodeoxycholic Acid co-treated with Glycodeoxycholic Acid co-treated with Glycocholic Acid co-treated with 6-hydroxy-5-((p- sulfophenyl)azo)-2-naphthalenesulfonic acid disodium salt] results in decreased expression of RDH16 mRNA (PMID 33819548)
- [the compound co-treated with Deoxycholic Acid co-treated with Chenodeoxycholic Acid co-treated with Glycodeoxycholic Acid co-treated with Glycocholic Acid co-treated with Acetaminophen] results in decreased expression of RDH16 mRNA (PMID 33819548)
- [the compound co-treated with Deoxycholic Acid co-treated with Chenodeoxycholic Acid co-treated with Glycodeoxycholic Acid co-treated with Glycocholic Acid co-treated with Cyclosporine] results in decreased expression of RDH16 mRNA (PMID 33819548)
- [the compound co-treated with Deoxycholic Acid co-treated with Chenodeoxycholic Acid co-treated with Glycodeoxycholic Acid co-treated with Glycocholic Acid co-treated with nefazodone] results in decreased expression of RDH16 mRNA (PMID 33819548)
- [the compound co-treated with Deoxycholic Acid co-treated with Chenodeoxycholic Acid co-treated with Glycodeoxycholic Acid co-treated with Glycocholic Acid co-treated with Tartrazine] results in decreased expression of RDH16 mRNA (PMID 33819548)
- [the compound co-treated with Deoxycholic Acid co-treated with Chenodeoxycholic Acid co-treated with Glycodeoxycholic Acid co-treated with Glycocholic Acid co-treated with Acetaminophen] results in decreased expression of REEP5 mRNA (PMID 33819548)
- [the compound co-treated with Deoxycholic Acid co-treated with Chenodeoxycholic Acid co-treated with Glycodeoxycholic Acid co-treated with Glycocholic Acid co-treated with Atazanavir Sulfate] results in decreased expression of REEP5 mRNA (PMID 33819548)
- [the compound co-treated with Deoxycholic Acid co-treated with Chenodeoxycholic Acid co-treated with Glycodeoxycholic Acid co-treated with Glycocholic Acid co-treated with Cyclosporine] results in decreased expression of REEP5 mRNA (PMID 33819548)
- [the compound co-treated with Deoxycholic Acid co-treated with Chenodeoxycholic Acid co-treated with Glycodeoxycholic Acid co-treated with Glycocholic Acid co-treated with nefazodone] results in decreased expression of REEP5 mRNA (PMID 33819548)
- [Atazanavir Sulfate co-treated with the compound co-treated with Deoxycholic Acid co-treated with Chenodeoxycholic Acid co-treated with Glycodeoxycholic Acid co-treated with Glycocholic Acid] results in increased expression of RIPK1 mRNA (PMID 32152650)
- [Cyclosporine co-treated with the compound co-treated with Deoxycholic Acid co-treated with Chenodeoxycholic Acid co-treated with Glycodeoxycholic Acid co-treated with Glycocholic Acid] results in increased expression of RIPK1 mRNA (PMID 32152650)
- [nefazodone co-treated with the compound co-treated with Deoxycholic Acid co-treated with Chenodeoxycholic Acid co-treated with Glycodeoxycholic Acid co-treated with Glycocholic Acid] results in increased expression of RIPK1 mRNA (PMID 32152650)
- [Cyclosporine co-treated with the compound co-treated with Deoxycholic Acid co-treated with Chenodeoxycholic Acid co-treated with Glycodeoxycholic Acid co-treated with Glycocholic Acid] results in increased expression of RRAS2 mRNA (PMID 32152650)
- [nefazodone co-treated with the compound co-treated with Deoxycholic Acid co-treated with Chenodeoxycholic Acid co-treated with Glycodeoxycholic Acid co-treated with Glycocholic Acid] results in increased expression of RRAS2 mRNA (PMID 32152650)
- [6-hydroxy-5-((p- sulfophenyl)azo)-2-naphthalenesulfonic acid disodium salt co-treated with the compound co-treated with Deoxycholic Acid co-treated with Chenodeoxycholic Acid co-treated with Glycodeoxycholic Acid co-treated with Glycocholic Acid] results in decreased expression of RRM2 mRNA (PMID 34589561)
- [Triclosan co-treated with the compound co-treated with Deoxycholic Acid co-treated with Chenodeoxycholic Acid co-treated with Glycodeoxycholic Acid co-treated with Glycocholic Acid] results in increased expression of RSAD2 mRNA (PMID 34589561)
- [6-hydroxy-5-((p- sulfophenyl)azo)-2-naphthalenesulfonic acid disodium salt co-treated with the compound co-treated with Deoxycholic Acid co-treated with Chenodeoxycholic Acid co-treated with Glycodeoxycholic Acid co-treated with Glycocholic Acid] results in increased expression of RTP3 mRNA (PMID 34589561)
- [the compound co-treated with Deoxycholic Acid co-treated with Chenodeoxycholic Acid co-treated with Glycodeoxycholic Acid co-treated with Glycocholic Acid] results in increased expression of RTP3 mRNA (PMID 34589561)
- [Cyclosporine co-treated with the compound co-treated with Deoxycholic Acid co-treated with Chenodeoxycholic Acid co-treated with Glycodeoxycholic Acid co-treated with Glycocholic Acid] results in decreased expression of SCARB1 mRNA (PMID 32152650)
- [nefazodone co-treated with the compound co-treated with Deoxycholic Acid co-treated with Chenodeoxycholic Acid co-treated with Glycodeoxycholic Acid co-treated with Glycocholic Acid] results in decreased expression of SCARB1 mRNA (PMID 32152650)
- [the compound co-treated with Deoxycholic Acid co-treated with Chenodeoxycholic Acid co-treated with Glycodeoxycholic Acid co-treated with Glycocholic Acid co-treated with Acetaminophen] results in decreased expression of SCD mRNA (PMID 33819548)
- [the compound co-treated with Deoxycholic Acid co-treated with Chenodeoxycholic Acid co-treated with Glycodeoxycholic Acid co-treated with Glycocholic Acid co-treated with Cyclosporine] results in decreased expression of SCD mRNA (PMID 33819548)
- [the compound co-treated with Deoxycholic Acid co-treated with Chenodeoxycholic Acid co-treated with Glycodeoxycholic Acid co-treated with Glycocholic Acid co-treated with nefazodone] results in decreased expression of SCD mRNA (PMID 33819548)
- [the compound co-treated with Deoxycholic Acid co-treated with Chenodeoxycholic Acid co-treated with Glycodeoxycholic Acid co-treated with Glycocholic Acid co-treated with Acetaminophen] results in decreased expression of SCP2 mRNA (PMID 33819548)
- [the compound co-treated with Deoxycholic Acid co-treated with Chenodeoxycholic Acid co-treated with Glycodeoxycholic Acid co-treated with Glycocholic Acid co-treated with Atazanavir Sulfate] results in decreased expression of SCP2 mRNA (PMID 33819548)
- [the compound co-treated with Deoxycholic Acid co-treated with Chenodeoxycholic Acid co-treated with Glycodeoxycholic Acid co-treated with Glycocholic Acid co-treated with Cyclosporine] results in decreased expression of SCP2 mRNA (PMID 33819548)
- [the compound co-treated with Deoxycholic Acid co-treated with Chenodeoxycholic Acid co-treated with Glycodeoxycholic Acid co-treated with Glycocholic Acid co-treated with nefazodone] results in decreased expression of SCP2 mRNA (PMID 33819548)
- [the compound co-treated with Deoxycholic Acid co-treated with Chenodeoxycholic Acid co-treated with Glycodeoxycholic Acid co-treated with Glycocholic Acid co-treated with Acetaminophen] results in increased expression of SDC2 mRNA (PMID 33819548)
- [the compound co-treated with Deoxycholic Acid co-treated with Chenodeoxycholic Acid co-treated with Glycodeoxycholic Acid co-treated with Glycocholic Acid co-treated with Atazanavir Sulfate] results in decreased expression of SDC2 mRNA (PMID 33819548)
- [the compound co-treated with Deoxycholic Acid co-treated with Chenodeoxycholic Acid co-treated with Glycodeoxycholic Acid co-treated with Glycocholic Acid co-treated with Cyclosporine] results in decreased expression of SDC2 mRNA (PMID 33819548)
- [the compound co-treated with Deoxycholic Acid co-treated with Chenodeoxycholic Acid co-treated with Glycodeoxycholic Acid co-treated with Glycocholic Acid co-treated with nefazodone] results in decreased expression of SDC2 mRNA (PMID 33819548)
- [Acetaminophen co-treated with the compound co-treated with Deoxycholic Acid co-treated with Chenodeoxycholic Acid co-treated with Glycodeoxycholic Acid co-treated with Glycocholic Acid] results in decreased expression of SERPINA7 mRNA (PMID 34589561)
- [Tartrazine co-treated with the compound co-treated with Deoxycholic Acid co-treated with Chenodeoxycholic Acid co-treated with Glycodeoxycholic Acid co-treated with Glycocholic Acid] results in decreased expression of SERPINA7 mRNA (PMID 34589561)
- [Atazanavir Sulfate co-treated with the compound co-treated with Deoxycholic Acid co-treated with Chenodeoxycholic Acid co-treated with Glycodeoxycholic Acid co-treated with Glycocholic Acid] results in increased expression of SERPINE1 mRNA (PMID 32152650)
- [Cyclosporine co-treated with the compound co-treated with Deoxycholic Acid co-treated with Chenodeoxycholic Acid co-treated with Glycodeoxycholic Acid co-treated with Glycocholic Acid] results in increased expression of SERPINE1 mRNA (PMID 32152650)
- [the compound co-treated with Deoxycholic Acid co-treated with Chenodeoxycholic Acid co-treated with Glycodeoxycholic Acid co-treated with Glycocholic Acid co-treated with 6-hydroxy-5-((p- sulfophenyl)azo)-2-naphthalenesulfonic acid disodium salt] results in increased expression of SERPINE1 mRNA (PMID 33819548)
- [the compound co-treated with Deoxycholic Acid co-treated with Chenodeoxycholic Acid co-treated with Glycodeoxycholic Acid co-treated with Glycocholic Acid co-treated with Acetaminophen] results in increased expression of SERPINE1 mRNA (PMID 33819548)
- [the compound co-treated with Deoxycholic Acid co-treated with Chenodeoxycholic Acid co-treated with Glycodeoxycholic Acid co-treated with Glycocholic Acid co-treated with Tartrazine] results in increased expression of SERPINE1 mRNA (PMID 33819548)
- [the compound co-treated with Deoxycholic Acid co-treated with Chenodeoxycholic Acid co-treated with Glycodeoxycholic Acid co-treated with Glycocholic Acid co-treated with Triclosan] results in increased expression of SERPINE1 mRNA (PMID 33819548)
- [nefazodone co-treated with the compound co-treated with Deoxycholic Acid co-treated with Chenodeoxycholic Acid co-treated with Glycodeoxycholic Acid co-treated with Glycocholic Acid] results in increased expression of SERPINE1 mRNA (PMID 32152650)
- [Tartrazine co-treated with the compound co-treated with Deoxycholic Acid co-treated with Chenodeoxycholic Acid co-treated with Glycodeoxycholic Acid co-treated with Glycocholic Acid] results in increased expression of SERPINE2 mRNA (PMID 34589561)
- [Atazanavir Sulfate co-treated with the compound co-treated with Deoxycholic Acid co-treated with Chenodeoxycholic Acid co-treated with Glycodeoxycholic Acid co-treated with Glycocholic Acid] results in increased expression of SH3GLB1 mRNA (PMID 32152650)
- [Cyclosporine co-treated with the compound co-treated with Deoxycholic Acid co-treated with Chenodeoxycholic Acid co-treated with Glycodeoxycholic Acid co-treated with Glycocholic Acid] results in increased expression of SH3GLB1 mRNA (PMID 32152650)

Compound: Glycochenodeoxycholic Acid (MeSH D005999)
